MNXR157214: Exchange of ValArgGly

Reaction: Valyl-Arginyl-Glycine [side 1] = Valyl-Arginyl-Glycine [side 2]
Mass and charge balanced. Transport between compartments.
Compounds:
- Valyl-Arginyl-Glycine (MNXM744973; biggM:valarggly), C13H27N6O4, charge 1, SMILES CC(C)[C@@H](N)C(=O)N[C@@H](CCCNC(N)=[NH2+])C(=O)NCC(=O)O

The same reaction in each source database:
- BiGG EX_valarggly_e (Exchange of ValArgGly): Valyl-Arginyl-Glycine [model boundary] = Valyl-Arginyl-Glycine [extracellular]
